RHEA:40851: pentadecanoyl-CoA + FAD + H(+) = (2E)-pentadecenoyl-CoA + FADH2

Participants:
- pentadecanoyl-CoA [pentadecanoyl-CoA(4−)]: CHEBI:74309; formula C36H60N7O17P3S, charge -4; SMILES CCCCCCCCCCCCCCC(=O)SCCNC(=O)CCNC(=O)[C@H](O)C(C)(C)COP(=O)([O-])OP(=O)([O-])OC[C@H]1O[C@@H](n2cnc3c(N)ncnc32)[C@H](O)[C@@H]1OP(=O)([O-])[O-]
- FAD [FAD(3−)]: CHEBI:57692; formula C27H30N9O15P2, charge -3; SMILES Cc1cc2nc3c(=O)[n-]c(=O)nc-3n(C[C@H](O)[C@H](O)[C@H](O)COP(=O)([O-])OP(=O)([O-])OC[C@H]3O[C@@H](n4cnc5c(N)ncnc54)[C@H](O)[C@@H]3O)c2cc1C
- H(+) [hydron]: CHEBI:15378; formula H, charge 1; SMILES [H+]
- (2E)-pentadecenoyl-CoA [trans-2-pentadecenoyl-CoA(4−)]: CHEBI:77545; formula C36H58N7O17P3S, charge -4; SMILES CCCCCCCCCCCC/C=C/C(=O)SCCNC(=O)CCNC(=O)[C@H](O)C(C)(C)COP(=O)([O-])OP(=O)([O-])OC[C@H]1O[C@@H](n2cnc3c(N)ncnc32)[C@H](O)[C@@H]1OP(=O)([O-])[O-]
- FADH2 [FADH2(2−)]: CHEBI:58307; formula C27H33N9O15P2, charge -2; SMILES Cc1cc2c(cc1C)N(C[C@H](O)[C@H](O)[C@H](O)COP(=O)([O-])OP(=O)([O-])OC[C@H]1O[C@@H](n3cnc4c(N)ncnc43)[C@H](O)[C@@H]1O)c1[nH]c(=O)[nH]c(=O)c1N2
Reaction SMILES (left to right): CCCCCCCCCCCCCCC(=O)SCCNC(=O)CCNC(=O)[C@H](O)C(C)(C)COP(=O)([O-])OP(=O)([O-])OC[C@H]1O[C@@H](N2C=NC3=C2N=CN=C3N)[C@H](O)[C@@H]1OP(=O)([O-])[O-].CC1=CC2=C(C=C1C)N(C[C@H](O)[C@H](O)[C@H](O)COP(=O)([O-])OP(=O)([O-])OC[C@H]1O[C@@H](N3C=NC4=C3N=CN=C4N)[C@H](O)[C@@H]1O)C1=NC(=O)[N-]C(=O)C1=N2.[H+]>>CCCCCCCCCCCC/C=C/C(=O)SCCNC(=O)CCNC(=O)[C@H](O)C(C)(C)COP(=O)([O-])OP(=O)([O-])OC[C@H]1O[C@@H](N2C=NC3=C2N=CN=C3N)[C@H](O)[C@@H]1OP(=O)([O-])[O-].CC1=CC2=C(C=C1C)N(C[C@H](O)[C@H](O)[C@H](O)COP(=O)([O-])OP(=O)([O-])OC[C@H]1O[C@@H](N3C=NC4=C3N=CN=C4N)[C@H](O)[C@@H]1O)C1=C(N2)C(=O)NC(=O)N1
Status: approved, chemically balanced.

Literature: PMID:16020546
